Regulon: GntR1 regulon
Organism: Pediococcus pentosaceus ATCC 25745
Source: RegPrecise 3
Regulator type: Transcription factor
Size: 4 genes in 2 operons
Method: comparative genomics reconstruction; positions are relative to the first gene's start codon
Biological process: Gluconate utilization
Effector: Gluconate
Regulator family: RpiR
Regulator locus tag: PEPE_1363
Regulog: GntR1 - Lactobacillaceae

Regulated operons:
Operon gntR1
  Sites: TATGAAAATATGTTACATA at -101 (score 5.8); CAAGAAAATTATTTTCTTA at -69 (score 5.3)
  gntR1 (PEPE_1363): Gluconate utilization transcriptional regulator GntR1, RpiR family
Operon gntZ-gntK-gntP
  Sites: TAAGAAAATAATTTTCTTG at -98 (score 5.3); TATGTAACATATTTTCATA at -66 (score 5.8)
  gntZ (PEPE_1362): 6-phosphogluconate dehydrogenase, decarboxylating (EC 1.1.1.44)
  gntK (PEPE_1361): Gluconokinase (EC 2.7.1.12)
  gntP (PEPE_1360): H+/gluconate symporter related permease
